SynGO synapse annotation of Ezr
Organism: Mus musculus
Type: Gene Ontology causal activity model
Rationale: Fig5: phalloidin/rhodamine-coupled actin assay was used to detect new actin polymerization in the postsynaptic terminal. To investigate whether actin polymerization is mediated by ezrin, neurons treated with Urokinase-type plasminogen activator (uPA) were tested for new actin structures in the presence of ezrin siRNA. The area of newly formed actin in the presence of uPA shifted from 84.9 ± 1.51 μm2 to 38.8 ± 4.24 μm2 indicating that ezrin down-regulation abrogates the effect of uPA on actin formation.. Experimental description: C57BL/6J mice were used for the phalloidin/rhodamine-coupled actin assay. ezrin Accell siRNA and scramble siRNA was purchased from Dharmacon, Lafayette, CO.
Gene products: Ezr

Annotated activities:
1. activity of Ezr [RNAi, cell-based assay, confocal microscopy, immunodetection assay: PMID 29720403]
   part of: postsynaptic actin cytoskeleton organization (occurs in cerebral cortex) [PMID 29720403]